Slc27a3 (Long-chain fatty acid transport protein 3, O88561), Mus musculus

Lipid metabolism enzyme curated in SwissLipids (SLP:000001142). Curated reactions: 3.

1. ATP + CoA + (5Z,8Z,11Z,14Z)-eicosatetraenoate => (5Z,8Z,11Z,14Z)-eicosatetraenoyl-CoA + AMP + diphosphate (RHEA:19714)
2. ATP + tetracosanoate + CoA => diphosphate + AMP + tetracosanoyl-CoA (RHEA:33640)
3. CoA + ATP + hexadecanoate => hexadecanoyl-CoA + diphosphate + AMP (RHEA:30752)